Reaction: (R)-pantolactone:acceptor oxidoreductase (flavin-containing)
KEGG reaction R03156

Equation:
(R)-Pantolactone + Acceptor <=> Dihydro-4,4-dimethyl-2,3-furandione + Reduced acceptor

Compounds:
Acceptor (C00028)
Reduced acceptor (C00030)
(R)-Pantolactone (C01012, C6H10O3)
Dihydro-4,4-dimethyl-2,3-furandione (C01125, C6H8O3)

Substrate-product pairs:
(R)-Pantolactone / Dihydro-4,4-dimethyl-2,3-furandione (RC00155)

Enzymes:
(R)-pantolactone dehydrogenase (flavin) (EC 1.1.99.27)

Cross-references:
RHEA: 21007
